Separate pathways regulate synapse-specific and electrical activity-dependent transcription
Synapse-specific and neuregulin-induced transcription require an Ets site that binds GABPα/GABPβ. Larry Fromm, et al. Genes Dev. 1998 Oct 1;12(19):3074-3083. PMC317195, Figure 6

Separate pathways regulate synapse-specific and electrical activity-dependent transcription. NRG, which is present in the synaptic basal lamina, activates ErbB receptors in the postsynaptic membrane and leads to activation of a Ras signaling pathway. Our experiments sugest that this pathway leads to activation of GABPα/GABPβ and an increase in AChR gene expression selectively in synaptic nuclei. The pathway activated by electrical activity is thought to result in a decrease in the activity and/or abundance of transcriptional activators that bind E-boxes, such as myogenin and E12, leading to a decrease in AChR gene expression in nuclei throughout the muscle fiber.
